Organism: Pseudomonas aeruginosa PAO1
Location: Cytoplasmic Membrane
General function: transport, transmembrane transport
Specific function: ATP binding, ATPase activity, ATPase activity, coupled to transmembrane movement of substances

## Gene Ontology
Component: integral component of membrane
Function: ATP binding; ATPase activity; ATPase activity, coupled to transmembrane movement of substances
Process: transport; transmembrane transport

Protein: probable ATP-binding component of ABC transporter (PA4223); also called pchH